Ligand: enerisant
Type: synthetic organic

Targets:
H3 receptor [HRH3] (antagonist, inverse agonist, selective; pKi 8.8; human; PMID 32862143)
H3 receptor [Hrh3] (antagonist, inverse agonist; pKi 8.1; rat; PMID 32862143)